orludodstat
Homo sapiens, Comparative Toxicogenomics Database, MeSH C000718176

Effects on cell and tissue processes:
- orludodstat affects ATP metabolic process, in Liver, Cell Line (PMID 33460737)
- orludodstat affects ATP metabolic process, in Hep G2 Cells (PMID 33460737)
- [orludodstat affects ATP metabolic process] which results in decreased abundance of Adenosine Triphosphate, in Liver, Cell Line (PMID 33460737)
- [orludodstat affects ATP metabolic process] which results in increased abundance of Adenosine Triphosphate, in Hep G2 Cells (PMID 33460737)
- orludodstat affects cellular respiration, in Liver, Cell Line (PMID 33460737)
- orludodstat results in decreased membrane organization, in Liver, Cell Line, Cell Membrane (PMID 33460737)
